Proposed model for the role of SPHK/phyto-S1P and PLDA1/PA in the ABA-mediated stomatal closure signaling pathway
Connections between Sphingosine Kinase and Phospholipase D in the Abscisic Acid Signaling Pathway in Arabidopsis. Liang Guo, et al. J Biol Chem. 2012 Mar 9;287(11):8286-8296. PMC3318714, F8

Proposed model for the role of SPHK/phyto-S1P and PLDα1/PA in the ABA-mediated stomatal closure signaling pathway. This model depicts the known targets of PLD/PA in the ABA-mediated stomatal closure and other ABA regulators are not included in this model. ABA activates SPHKs through unknown mechanisms and ABA receptors may be involved. The activation of SPHKs produces phyto-S1P that activates PLDα1 to produce PA. PA inhibits ABI1 function but promotes NADPH oxidase to promote ABA-mediated stomatal closure. Meanwhile, PLDα1-produced PA stimulates SPHK activity through a positive loop. Arrows with solid lines indicate established links and arrows with dashed lines denote putative links.
